CDP-diacylglycerol biosynthesis in Staphylococcus aureus (strain MRSA252)

Class: Phospholipid metabolism

Sub-pathway: CDP-diacylglycerol from sn-glycerol 3-phosphate
Step 3 of 3: Phosphatidate cytidylyltransferase, gene cdsA (SAR1237), UniProt Q6GHH4, EC 2.7.7.41
  a 1,2-diacyl-sn-glycero-3-phosphate + CTP + H(+) => a CDP-1,2-diacyl-sn-glycerol + diphosphate [RHEA:16229]
  Location: Cell membrane; Multi-pass membrane protein
  Function: Transferase that catalyzes the synthesis of a CDP-diacylglycerol (CDP-DAG), the activated form of a phosphatidate.
  Evidence for the pathway: by similarity
